Reactions and enzymes of one metabolic pathway
1. acetyl-CoA + (aminomethyl)phosphonate = CoA + (acetamidomethyl)phosphonate
   enzyme: (aminoalkyl)phosphonate N-acetyltransferase (EC 2.3.1.280) [Escherichia coli K-12 phnO]
   note: natural substrates
   ids: MetaCyc RXN0-7014; BRENDA BR52582
2. S-adenosyl-L-methionine + alpha-D-ribose-1-(2-N-acetamidomethylphosphonate) 5-phosphate + reduced two electron carrier = 5-phospho-alpha-D-ribose 1,2-cyclic phosphate + N-methylacetamide + 5'-deoxyadenosine + L-methionine + H+ + oxidized electron carrier
   enzyme: alpha-D-ribose 1-methylphosphonate 5-phosphate C-P-lyase (EC 4.7.1.1) [Escherichia coli K-12 phnJ]
   note: natural substrates, generic
   ids: MetaCyc RXN-17956
3. (acetamidomethyl)phosphonate + ATP = alpha-D-ribose 1-(acetamidomethylphosphonate) 5-triphosphate + adenine
   enzyme: alpha-D-ribose 1-methylphosphonate 5-triphosphate synthase (EC 2.7.8.37) [Escherichia coli K-12 phnG, phnH, phnI, phnL]
   note: natural substrates
   ids: MetaCyc RXN-17954
4. 5-phospho-alpha-D-ribose 1,2-cyclic phosphate + H2O = alpha-D-ribose 1,5-bisphosphate
   enzyme: phosphoribosyl 1,2-cyclic phosphate phosphodiesterase (EC 3.1.4.55) [Escherichia coli K-12 phnP]
   note: natural substrates
   ids: MetaCyc RXN0-6710; BRENDA BR50442
5. alpha-D-ribose 1-(acetamidomethylphosphonate) 5-triphosphate + H2O = alpha-D-ribose-1-(2-N-acetamidomethylphosphonate) 5-phosphate + diphosphate + H+
   enzyme: alpha-D-ribose 1-methylphosphonate 5-triphosphate diphosphatase (EC 3.6.1.63) [Escherichia coli K-12 phnM]
   note: natural substrates
   ids: MetaCyc RXN-17955
6. ATP + alpha-D-ribose 1,5-bisphosphate = ADP + 5-phospho-alpha-D-ribose 1-diphosphate
   enzyme: ribose 1,5-bisphosphate phosphokinase (EC 2.7.4.23) [Escherichia coli K-12 phnN]
   note: natural substrates
   ids: KEGG R06836; MetaCyc RXN0-1401; BRENDA BR48750,BS384244
7. diphosphate + H2O = 2 phosphate
   enzyme: inorganic diphosphatase (EC 3.6.1.1) [Homo sapiens PPA2, PPA1, LHPP; Mus musculus Ppa2, Ppa1, Lhpp; Saccharomyces cerevisiae S288C PPA2, IPP1; Escherichia coli K-12 ppa; Arabidopsis thaliana PPA1, PPA2, PPA3, PPA4, PPA5, PPA6, PS2, At1g17710, TTM1, TTM2; Bacillus subtilis subsp. subtilis str. 168 ppaC, ppaX]; undecaprenyl-diphosphate phosphatase (EC 3.6.1.27) [Escherichia coli K-12 pgpB, uppP, ybjG; Bacillus subtilis subsp. subtilis str. 168 bcrC, uppP]; dolichyldiphosphatase (EC 3.6.1.43) [Homo sapiens DOLPP1; Mus musculus Dolpp1; Saccharomyces cerevisiae S288C CAX4]; nucleotide diphosphatase (EC 3.6.1.9) [Homo sapiens ASMTL, ENPP1, ENPP3, NUDT15; Mus musculus Enpp1, Enpp3, Nudt15; Saccharomyces cerevisiae S288C NPP1, NPP2, YOR111W; Escherichia coli K-12 yhdE, nudI; Bacillus subtilis subsp. subtilis str. 168 maf]; adenylylsulfatase (EC 3.6.2.1) [Homo sapiens FHIT; Mus musculus Fhit; Arabidopsis thaliana FHIT, HINT1, HINT3, HINT4]; H+-exporting diphosphatase (EC 7.1.3.1) [Arabidopsis thaliana AVP1, AVPL1, AVPL2]; alkaline phosphatase (EC 3.1.3.1) [Homo sapiens ALPP, ALPI, ALPG, ALPL; Mus musculus Iap, Alpg, Alpl; Saccharomyces cerevisiae S288C PHO8; Escherichia coli K-12 phoA; Bacillus subtilis subsp. subtilis str. 168 phoB, phoA, phoD]; phosphoglycolate phosphatase (EC 3.1.3.18) [Homo sapiens PGP; Mus musculus Pgp; Saccharomyces cerevisiae S288C PHO13; Escherichia coli K-12 gph; Arabidopsis thaliana PGLP1A, PGLP1B, PGLP2]; acid phosphatase (EC 3.1.3.2) [Homo sapiens ACP7, ACP5, ACP1, ACP2, ACP3; Mus musculus Acp7, Acp5, Acp1, Acp2, Acp3; Saccharomyces cerevisiae S288C PHO3, PHO5, PHO11, PHO12, DIA3, LTP1; Escherichia coli K-12 aphA; Arabidopsis thaliana PAP10, PAP11, PAP12, PAP13, PAP15, PAP17, PAP18, PAP19, PAP20, PAP21, PAP22, PAP23]
   note: natural substrates
   ids: KEGG R00004; MetaCyc INORGPYROPHOSPHAT-RXN,TRANS-RXN-370; SABIO-RK 76; BRENDA BR22749
8. AMP + diphosphate = adenine + 5-phospho-alpha-D-ribose 1-diphosphate
   enzyme: xanthine phosphoribosyltransferase (EC 2.4.2.22) [Escherichia coli K-12 gpt; Bacillus subtilis subsp. subtilis str. 168 xpt]; adenine phosphoribosyltransferase (EC 2.4.2.7) [Homo sapiens APRT; Mus musculus Aprt; Saccharomyces cerevisiae S288C APT1, APT2; Escherichia coli K-12 apt; Arabidopsis thaliana APT1, APT2, APT3, APT4, APT5; Bacillus subtilis subsp. subtilis str. 168 apt]; hypoxanthine phosphoribosyltransferase (EC 2.4.2.8) [Homo sapiens HPRT1; Mus musculus Hprt1; Saccharomyces cerevisiae S288C HPT1; Escherichia coli K-12 hpt; Bacillus subtilis subsp. subtilis str. 168 hprT]
   note: natural substrates
   ids: KEGG R00190; MetaCyc ADENPRIBOSYLTRAN-RXN; SABIO-RK 80; BRENDA BR47515
Gene names in square brackets are Swiss-Prot proteins with that EC number.

Pathway: (aminomethyl)phosphonate degradation (MetaCyc pathway; reactions matched in BKMS-react)